5'-Deoxyadenosin-5'-yl radical + dAMP + Acceptor <=> 4'-Phospho-dehydrooxetanocin + 5'-Deoxyadenosine + Reduced acceptor
KEGG reaction R13374

[Equation]
5'-Deoxyadenosin-5'-yl radical + dAMP + Acceptor <=> 4'-Phospho-dehydrooxetanocin + 5'-Deoxyadenosine + Reduced acceptor

[Compounds]
- Acceptor (C00028)
- Reduced acceptor (C00030)
- dAMP (C00360, C10H14N5O6P)
- 5'-Deoxyadenosine (C05198, C10H13N5O3)
- 5'-Deoxyadenosin-5'-yl radical (C22949, C10H10N5O3)
- 4'-Phospho-dehydrooxetanocin (C22959)

[Enzymes]
- 4'-phospho-dehydrooxetanocin synthase (EC 5.3.99.13)

[Comment]
- the second step of two-step reaction (see R13375, R13373+R13374)
